xylotetraose (cpd23781) in ModelSEED biochemistry

formula C20H34O17, charge 0, mass 546.0; SMILES OC1OC[C@@H](O[C@@H]2OC[C@@H](O[C@@H]3OC[C@@H](O[C@@H]4OC[C@@H](O)[C@H](O)[C@H]4O)[C@H](O)[C@H]3O)[C@H](O)[C@H]2O)[C@H](O)[C@H]1O; InChIKey KPTPSLHFVHXOBZ-BIKCPUHGSA-N

Synonyms: (1,4)-beta-xylotetraose; D-xylotetraose; beta-D-xylopyranosyl-(1->4)-beta-D-xylopyranosyl-(1->4)-beta-D-xylopyranosyl-(1->4)-D-xylopyranose

MetaCyc CPD-13216; ChEBI 62972

Formed in:
- H2O [inside] + ATP [inside] + xylotetraose [outside] => ADP [inside] + Phosphate [inside] + H+ [inside] + xylotetraose [inside] (rxn18511, EC 3.6.3.18)
Consumed in:
- O2 + xylotetraose => H2O2 + D-xylotetraono-1,5-lactone (rxn54698)